Candidate Homo sapiens genes, from OCR of the figure and alias matching: TBR1, SMAD3, SMAD2, SMAD4, NEDD9, MMP13, ADAM19, THBS1, VEGFA, TGFBR1
Candidate Mus musculus genes, from OCR of the figure and alias matching: Tbr1, T2, Smad3, Smad2, Smad4, Nedd9, Mmp13, Adam19, Thbs1, Vegfa, Tgfbr1, Tgfbr2

Caption: Clinical Relevance of miR-582-3p and miR-582-5p with SMAD2, SMAD4, TGFBRI, and TGFBRII in Human PCa Tissues(A) Analysis of miR-582-3p and miR-582-5p expression with SMAD2, SMAD4, TGFBRI, and TGFBRII in four bone metastatic PCa tissues (T1–4) and four non-bone metastatic PCa tissues (T5–8). U6 was used as the control for miRNA loading. miR-582-3p or miR-582-5p expression levels were normalized to that of miR-582-3p or miR-582-5p expression of T1. Each bar represents the mean ± SD of three independent experiments. Loading controls were α-tubulin and p84 for the cytoplasmic and nuclear fractions. ***p < 0.001. (B) Hypothetical model illustrating that miR-582-3p and miR-582-5p repress bone metastasis of PCa via inhibiting the TGF-β signaling pathway by directly targeting SMAD2, SMAD4, TGFBRI, and TGFBRII.
Paper: miR-582-3p and miR-582-5p Suppress Prostate Cancer Metastasis to Bone by Repressing TGF-β Signaling. Shuai Huang, et al. Mol Ther Nucleic Acids. 2019 Jun 7;16:91-104. PMC6409413, F7
Pathway figure: miR-582-3p and miR-582-5p Suppress Prostate Cancer Metastasis to Bone by Repressing TGFB Signaling
